phosphatidylethanolamine N-methyltransferase
Rhea reaction RHEA:11164

Enzyme classification: EC 2.1.1.17, phosphatidylethanolamine N-methyltransferase
Equation: a 1,2-diacyl-sn-glycero-3-phosphoethanolamine + S-adenosyl-L-methionine = a 1,2-diacyl-sn-glycero-3-phospho-N-methylethanolamine + S-adenosyl-L-homocysteine + H(+)
Left side:
- a 1,2-diacyl-sn-glycero-3-phosphoethanolamine [1,2-diacyl-sn-glycero-3-phosphoethanolamine zwitterion]: CHEBI:64612; formula C7H12NO8PR2, charge 0; SMILES [1*]C(=O)OC[C@H](COP(=O)([O-])OCC[NH3+])OC([2*])=O
- S-adenosyl-L-methionine [S-adenosyl-L-methionine zwitterion]: CHEBI:59789; formula C15H23N6O5S, charge 1; SMILES C[S+](CC[C@H]([NH3+])C(=O)[O-])C[C@H]1O[C@@H](n2cnc3c(N)ncnc32)[C@H](O)[C@@H]1O
Right side:
- a 1,2-diacyl-sn-glycero-3-phospho-N-methylethanolamine [1,2-diacyl-sn-glycero-3-phospho-N-methylethanolamine zwitterion]: CHEBI:64573; formula C8H14NO8PR2, charge 0; SMILES [1*]C(=O)OC[C@H](COP(=O)([O-])OCC[NH2+]C)OC([2*])=O
- S-adenosyl-L-homocysteine [S-adenosyl-L-homocysteine zwitterion]: CHEBI:57856; formula C14H20N6O5S, charge 0; SMILES Nc1ncnc2c1ncn2[C@@H]1O[C@H](CSCC[C@H]([NH3+])C(=O)[O-])[C@@H](O)[C@H]1O
- H(+) [hydron]: CHEBI:15378; formula H, charge 1; SMILES [H+]
Reaction SMILES (left to right): [1*]C(=O)OC[C@H](COP(=O)([O-])OCC[NH3+])OC([2*])=O.C[S+](CC[C@H]([NH3+])C(=O)[O-])C[C@H]1O[C@@H](N2C=NC3=C2N=CN=C3N)[C@H](O)[C@@H]1O>>[1*]C(=O)OC[C@H](COP(=O)([O-])OCC[NH2+]C)OC([2*])=O.NC1=NC=NC2=C1N=CN2[C@@H]1O[C@H](CSCC[C@H]([NH3+])C(=O)[O-])[C@@H](O)[C@H]1O.[H+]
Status: approved, chemically balanced.
Gene Ontology function: GO:0004608 phosphatidylethanolamine N-methyltransferase activity
Cross-references: MetaCyc 2.1.1.17-RXN; KEGG R02056
General form of 4 reaction(s):
- 1,2-di-(9Z-octadecenoyl)-sn-glycero-3-phosphoethanolamine + S-adenosyl-L-methionine = 1,2-di-(9Z-octadecenoyl)-sn-glycero-3-phospho-N-methylethanolamine + S-adenosyl-L-homocysteine + H(+) (RHEA:70619)
- 1,2-di-(9Z,12Z-octadecadienoyl)-sn-glycero-3-phosphoethanolamine + S-adenosyl-L-methionine = 1,2-di-(9Z,12Z-octadecadienoyl)-sn-glycero-3-phospho-N-methylethanolamine + S-adenosyl-L-homocysteine + H(+) (RHEA:70739)
- 1,2-di-(9Z,12Z,15Z-octadecatrienoyl)-sn-glycero-3-phosphoethanolamine + S-adenosyl-L-methionine = 1,2-di-(9Z,12Z,15Z-octadecatrienoyl)-sn-glycero-3-phospho-N-methylethanolamine + S-adenosyl-L-homocysteine + H(+) (RHEA:70751)
- 1-hexadecanoyl-2-(4Z,7Z,10Z,13Z,16Z,19Z-docosahexaenoyl)-sn-glycero-3-phosphoethanolamine + S-adenosyl-L-methionine = 1-hexadecanoyl-2-(4Z,7Z,10Z,13Z,16Z,19Z-docosahexaenoyl)-sn-glycero-3-phospho-N-methylethanolamine + S-adenosyl-L-homocysteine + H(+) (RHEA:70763)

Enzymes curated in Swiss-Prot (69 proteins, 66 organisms):
- Neurospora crassa (strain ATCC 24698 / 74-OR23-1A / CBS 708.71 / DSM 1257 / FGSC 987): chol-1, Phosphatidylethanolamine N-methyltransferase (Q7SAJ6; experimental; PMID:6016609)
- Saccharomyces cerevisiae (strain ATCC 204508 / S288c) (Baker's yeast): CHO2, Phosphatidylethanolamine N-methyltransferase (P05374; experimental; PMID:2198947, PMID:22001639, PMID:2445736, PMID:2684666); OPI3, Phosphatidyl-N-methylethanolamine N-methyltransferase (P05375; experimental; PMID:22001639, PMID:2445736, PMID:2684666)
- Ajellomyces capsulatus (strain G186AR / H82 / ATCC MYA-2454 / RMSCC 2432) (Darling's disease fungus) (Histoplasma capsulatum): CHO2, Phosphatidylethanolamine N-methyltransferase (C0NLX2; by sequence model)
- Ajellomyces capsulatus (strain H143) (Darling's disease fungus) (Histoplasma capsulatum): CHO2, Phosphatidylethanolamine N-methyltransferase (C6H4B5; by sequence model)
- Ajellomyces dermatitidis (strain ER-3 / ATCC MYA-2586) (Blastomyces dermatitidis): CHO2, Phosphatidylethanolamine N-methyltransferase (C5GN10; by sequence model)
- Arthroderma otae (strain ATCC MYA-4605 / CBS 113480) (Microsporum canis): CHO2, Phosphatidylethanolamine N-methyltransferase (C5FZ62; by sequence model)
- Aspergillus clavatus (strain ATCC 1007 / CBS 513.65 / DSM 816 / NCTC 3887 / NRRL 1 / QM 1276 / 107): cho2, Phosphatidylethanolamine N-methyltransferase (A1C7T5; by sequence model)
- Aspergillus fischeri (strain ATCC 1020 / DSM 3700 / CBS 544.65 / FGSC A1164 / JCM 1740 / NRRL 181 / WB 181) (Neosartorya fischeri): CHO2, Phosphatidylethanolamine N-methyltransferase (A1DIF7; by sequence model)
- Aspergillus flavus (strain ATCC 200026 / FGSC A1120 / IAM 13836 / NRRL 3357 / JCM 12722 / SRRC 167): cho2, Phosphatidylethanolamine N-methyltransferase (B8N6H2; by sequence model)
- Aspergillus fumigatus (strain ATCC MYA-4609 / CBS 101355 / FGSC A1100 / Af293) (Neosartorya fumigata): cho2, Phosphatidylethanolamine N-methyltransferase (Q4WZS1; by sequence model)
- Aspergillus fumigatus (strain CBS 144.89 / FGSC A1163 / CEA10) (Neosartorya fumigata): cho2, Phosphatidylethanolamine N-methyltransferase (B0XUW3; by sequence model)
- Aspergillus nidulans (strain FGSC A4 / ATCC 38163 / CBS 112.46 / NRRL 194 / M139) (Emericella nidulans): choA, Phosphatidylethanolamine N-methyltransferase (Q5BBC6; by sequence model)
- Aspergillus niger (strain ATCC MYA-4892 / CBS 513.88 / FGSC A1513): cho2, Phosphatidylethanolamine N-methyltransferase (A2R616; by sequence model)
- Aspergillus oryzae (strain ATCC 42149 / RIB 40) (Yellow koji mold): cho2, Phosphatidylethanolamine N-methyltransferase (Q2UDE5; by sequence model)
- Aspergillus terreus (strain NIH 2624 / FGSC A1156): cho2, Phosphatidylethanolamine N-methyltransferase (Q0CVD7; by sequence model)
- Blastomyces gilchristii (strain SLH14081) (Blastomyces dermatitidis): CHO2, Phosphatidylethanolamine N-methyltransferase (C5JCV0; by sequence model)
- Bos taurus (Bovine): PEMT, Phosphatidylethanolamine N-methyltransferase (Q7YRH6; by sequence model)
- Botrytis cinerea (strain B05.10) (Noble rot fungus) (Botryotinia fuckeliana): CHO2, Phosphatidylethanolamine N-methyltransferase (A6S950; by sequence model)
- Candida albicans (strain SC5314 / ATCC MYA-2876) (Yeast): CHO2, Phosphatidylethanolamine N-methyltransferase (Q59LV5; by sequence model)
- Candida albicans (strain WO-1) (Yeast): CHO2, Phosphatidylethanolamine N-methyltransferase (C4YL78; by sequence model)
- Candida dubliniensis (strain CD36 / ATCC MYA-646 / CBS 7987 / NCPF 3949 / NRRL Y-17841) (Yeast): CHO2, Phosphatidylethanolamine N-methyltransferase (B9WL59; by sequence model)
- Candida glabrata (strain ATCC 2001 / BCRC 20586 / JCM 3761 / NBRC 0622 / NRRL Y-65 / CBS 138) (Yeast) (Nakaseomyces glabratus): CHO2, Phosphatidylethanolamine N-methyltransferase (Q6FVB6; by sequence model)
- Candida tropicalis (strain ATCC MYA-3404 / T1) (Yeast): CHO2, Phosphatidylethanolamine N-methyltransferase (C5M4D4; by sequence model)
- Cereibacter sphaeroides (Rhodobacter sphaeroides): pmtA, Phosphatidylethanolamine N-methyltransferase (Q05197)
- Chaetomium globosum (strain ATCC 6205 / CBS 148.51 / DSM 1962 / NBRC 6347 / NRRL 1970) (Soil fungus): CHO2, Phosphatidylethanolamine N-methyltransferase (Q2H0U8; by sequence model)
- Clavispora lusitaniae (strain ATCC 42720) (Yeast) (Candida lusitaniae): CHO2, Phosphatidylethanolamine N-methyltransferase (C4Y206; by sequence model)
- Coccidioides posadasii (strain C735) (Valley fever fungus): CHO2, Phosphatidylethanolamine N-methyltransferase (C5PEI5; by sequence model)
- Debaryomyces hansenii (strain ATCC 36239 / CBS 767 / BCRC 21394 / JCM 1990 / NBRC 0083 / IGC 2968) (Yeast) (Torulaspora hansenii): CHO2, Phosphatidylethanolamine N-methyltransferase (Q6BY28; by sequence model)
- Dictyostelium discoideum (Social amoeba): pemtB, Phosphatidylethanolamine N-methyltransferase B (Q54H80; by sequence model); pemtA, Phosphatidylethanolamine N-methyltransferase A (Q54SD5; by sequence model)
- Eremothecium gossypii (strain ATCC 10895 / CBS 109.51 / FGSC 9923 / NRRL Y-1056) (Yeast) (Ashbya gossypii): CHO2, Phosphatidylethanolamine N-methyltransferase (Q754G0; by sequence model)
- Fusarium vanettenii (strain ATCC MYA-4622 / CBS 123669 / FGSC 9596 / NRRL 45880 / 77-13-4) (Fusarium solani subsp. pisi): CHO2, Phosphatidylethanolamine N-methyltransferase (C7Z7C3; by sequence model)
- Homo sapiens (Human): PEMT, Phosphatidylethanolamine N-methyltransferase (Q9UBM1; physiological direction left-to-right; curator inference; PMID:12431977, PMID:15927961, PMID:20860552)
- Kluyveromyces lactis (strain ATCC 8585 / CBS 2359 / DSM 70799 / NBRC 1267 / NRRL Y-1140 / WM37) (Yeast) (Candida sphaerica): CHO2, Phosphatidylethanolamine N-methyltransferase (Q6CJI9; by sequence model)
- Komagataella phaffii (strain GS115 / ATCC 20864) (Yeast) (Pichia pastoris): CHO2, Phosphatidylethanolamine N-methyltransferase (C4QXE9; by sequence model)
- Laccaria bicolor (strain S238N-H82 / ATCC MYA-4686) (Bicoloured deceiver) (Laccaria laccata var. bicolor): CHO2, Phosphatidylethanolamine N-methyltransferase (B0D4E6; by sequence model)
- Lachancea thermotolerans (strain ATCC 56472 / CBS 6340 / NRRL Y-8284) (Yeast) (Kluyveromyces thermotolerans): CHO2, Phosphatidylethanolamine N-methyltransferase (C5DGB6; by sequence model)
- Lodderomyces elongisporus (strain ATCC 11503 / CBS 2605 / JCM 1781 / NBRC 1676 / NRRL YB-4239) (Yeast) (Saccharomyces elongisporus): CHO2, Phosphatidylethanolamine N-methyltransferase (A5DS78; by sequence model)
- Malassezia globosa (strain ATCC MYA-4612 / CBS 7966) (Dandruff-associated fungus): CHO2, Phosphatidylethanolamine N-methyltransferase (A8PRN6; by sequence model)
- Meyerozyma guilliermondii (strain ATCC 6260 / CBS 566 / DSM 6381 / JCM 1539 / NBRC 10279 / NRRL Y-324) (Yeast) (Candida guilliermondii): CHO2, Phosphatidylethanolamine N-methyltransferase (A5DL79; by sequence model)
- Mus musculus (Mouse): Pemt, Phosphatidylethanolamine N-methyltransferase (Q61907; physiological direction left-to-right; curator inference; PMID:9371769)
- Paracoccidioides brasiliensis (strain Pb03): CHO2, Phosphatidylethanolamine N-methyltransferase (C0RZV6; by sequence model)
- Paracoccidioides brasiliensis (strain Pb18): CHO2, Phosphatidylethanolamine N-methyltransferase (C1G565; by sequence model)
- Paracoccidioides lutzii (strain ATCC MYA-826 / Pb01) (Paracoccidioides brasiliensis): CHO2, Phosphatidylethanolamine N-methyltransferase (C1GZK1; by sequence model)
- Parastagonospora nodorum (strain SN15 / ATCC MYA-4574 / FGSC 10173) (Glume blotch fungus) (Phaeosphaeria nodorum): CHO2, Phosphatidylethanolamine N-methyltransferase (Q0U2R3; by sequence model)
- Penicillium rubens (strain ATCC 28089 / DSM 1075 / NRRL 1951 / Wisconsin 54-1255) (Penicillium chrysogenum): cho2, Phosphatidylethanolamine N-methyltransferase (B6HJA3; by sequence model)
- Podospora anserina (strain S / ATCC MYA-4624 / DSM 980 / FGSC 10383) (Pleurage anserina): CHO2, Phosphatidylethanolamine N-methyltransferase (B2B2N5; by sequence model)
- Pyrenophora tritici-repentis (strain Pt-1C-BFP) (Wheat tan spot fungus) (Drechslera tritici-repentis): cho2, Phosphatidylethanolamine N-methyltransferase (B2WFD4; by sequence model)
- Pyricularia oryzae (strain 70-15 / ATCC MYA-4617 / FGSC 8958) (Rice blast fungus) (Magnaporthe oryzae): CHO2, Phosphatidylethanolamine N-methyltransferase (A4RHN5; by sequence model)
- Rattus norvegicus (Rat): Pemt, Phosphatidylethanolamine N-methyltransferase (Q08388; physiological direction left-to-right; curator inference; PMID:3182818, PMID:3680298, PMID:8344945)
- Saccharomyces cerevisiae (strain AWRI1631) (Baker's yeast): CHO2, Phosphatidylethanolamine N-methyltransferase (B5VJA0; by sequence model)
- Saccharomyces cerevisiae (strain JAY291) (Baker's yeast): CHO2, Phosphatidylethanolamine N-methyltransferase (C7GQ65; by sequence model)
- Saccharomyces cerevisiae (strain Lalvin EC1118 / Prise de mousse) (Baker's yeast): CHO2, Phosphatidylethanolamine N-methyltransferase (C8Z951; by sequence model)
- Saccharomyces cerevisiae (strain RM11-1a) (Baker's yeast): CHO2, Phosphatidylethanolamine N-methyltransferase (B3LI73; by sequence model)
- Saccharomyces cerevisiae (strain YJM789) (Baker's yeast): CHO2, Phosphatidylethanolamine N-methyltransferase (A6ZUG8; by sequence model)
- Scheffersomyces stipitis (strain ATCC 58785 / CBS 6054 / NBRC 10063 / NRRL Y-11545) (Yeast) (Pichia stipitis): CHO2, Phosphatidylethanolamine N-methyltransferase (A3LQW6; by sequence model)
- Schizosaccharomyces japonicus (strain yFS275 / FY16936) (Fission yeast): cho2, Phosphatidylethanolamine N-methyltransferase (B6JWP7; by sequence model)
- Schizosaccharomyces pombe (strain 972 / ATCC 24843) (Fission yeast): cho2, Phosphatidylethanolamine N-methyltransferase (O74787; by sequence model)
- Sordaria macrospora (strain ATCC MYA-333 / DSM 997 / K(L3346) / K-hell): CHO2, Phosphatidylethanolamine N-methyltransferase (D1ZIW5; by sequence model)
- Talaromyces marneffei (strain ATCC 18224 / CBS 334.59 / QM 7333) (Penicillium marneffei): cho2, Phosphatidylethanolamine N-methyltransferase (B6QG32; by sequence model)
- Talaromyces stipitatus (strain ATCC 10500 / CBS 375.48 / QM 6759 / NRRL 1006) (Penicillium stipitatum): cho2, Phosphatidylethanolamine N-methyltransferase (B8MBN3; by sequence model)
- Trichophyton mentagrophytes (strain ATCC MYA-4681 / CBS 112371) (Arthroderma benhamiae): CHO2, Phosphatidylethanolamine N-methyltransferase (D4AT37; by sequence model)
- Trichophyton verrucosum (strain HKI 0517): CHO2, Phosphatidylethanolamine N-methyltransferase (D4DGR3; by sequence model)
- Uncinocarpus reesii (strain UAMH 1704) (Gymnoascus siglerae): CHO2, Phosphatidylethanolamine N-methyltransferase (C4JDF8; by sequence model)
- Vanderwaltozyma polyspora (strain ATCC 22028 / DSM 70294 / BCRC 21397 / CBS 2163 / NBRC 10782 / NRRL Y-8283 / UCD 57-17) (Kluyveromyces polysporus): CHO2-2, Phosphatidylethanolamine N-methyltransferase 2 (A7TLA7; by sequence model); CHO2-1, Phosphatidylethanolamine N-methyltransferase 1 (A7TNI7; by sequence model)
- Yarrowia lipolytica (strain CLIB 122 / E 150) (Yeast) (Candida lipolytica): CHO2, Phosphatidylethanolamine N-methyltransferase (Q6C6U9; by sequence model)
- Zygosaccharomyces rouxii (Yeast) (Saccharomyces rouxii): CHO2, Phosphatidylethanolamine N-methyltransferase (C5DZU3; by sequence model)

Literature: PMID:3680298, PMID:17313371
